ethanol + butanoyl-CoA = ethyl butanoate + CoA
Rhea reaction RHEA:65448

Left side:
- ethanol: CHEBI:16236; formula C2H6O, charge 0; SMILES CCO
- butanoyl-CoA [butyryl-CoA(4−)]: CHEBI:57371; formula C25H38N7O17P3S, charge -4; SMILES CCCC(=O)SCCNC(=O)CCNC(=O)[C@H](O)C(C)(C)COP(=O)([O-])OP(=O)([O-])OC[C@H]1O[C@@H](n2cnc3c(N)ncnc32)[C@H](O)[C@@H]1OP(=O)([O-])[O-]
Right side:
- ethyl butanoate [ethyl butyrate]: CHEBI:88764; formula C6H12O2, charge 0; SMILES CCCC(=O)OCC
- CoA [coenzyme A(4−)]: CHEBI:57287; formula C21H32N7O16P3S, charge -4; SMILES CC(C)(COP(=O)([O-])OP(=O)([O-])OC[C@H]1O[C@@H](n2cnc3c(N)ncnc32)[C@H](O)[C@@H]1OP(=O)([O-])[O-])[C@@H](O)C(=O)NCCC(=O)NCCS
Reaction SMILES (left to right): CCO.CCCC(=O)SCCNC(=O)CCNC(=O)[C@H](O)C(C)(C)COP(=O)([O-])OP(=O)([O-])OC[C@H]1O[C@@H](N2C=NC3=C2N=CN=C3N)[C@H](O)[C@@H]1OP(=O)([O-])[O-]>>CCCC(=O)OCC.CC(C)(COP(=O)([O-])OP(=O)([O-])OC[C@H]1O[C@@H](N2C=NC3=C2N=CN=C3N)[C@H](O)[C@@H]1OP(=O)([O-])[O-])[C@@H](O)C(=O)NCCC(=O)NCCS
Status: approved, chemically balanced.

Enzymes curated in Swiss-Prot (2 proteins, 1 organisms):
- Malus domestica (Apple) (Pyrus malus): AAT1GSA, Alcohol acyl transferase 1 allele GSa (A0A498KFL4; physiological direction left-to-right; experimental; PMID:24661745); AAT1RGA, Alcohol acyl transferase 1 allele RGa (Q64FJ6; physiological direction left-to-right; experimental; PMID:24661745)

Literature: PMID:19691320, PMID:24661745
